EXTL1 (Homo sapiens): relations recorded in Comparative Toxicogenomics Database
Pathway Commons computed the links between genes from records about chemicals. Many just mean that two genes share a chemical or a treatment in the cited papers.

EXTL1 is affected by Arsenic [PMID 25304211]; CGP 52608 [PMID 28238834]; bisphenol A [PMID 31601247]; doxorubicin [PMID 29803840]; ethanol [PMID 28986285]; paracetamol [PMID 29067470]; perfluorobutyric acid [PMID 36251517]; perfluorononanoic acid [PMID 25812627]; perfluorooctanoic acid [PMID 25812627, 36251517]; rotenone [PMID 28374803, 29955902]; silicon dioxide [PMID 25895662]; sunitinib [PMID 31533062]; testosterone enanthate [PMID 17440010]; triclosan [PMID 30510588]; valproic acid [PMID 29154799].
EXTL1 is in a complex with RORA.